Protein phosphatase 4 promotes Hedgehog signaling through dephosphorylation of Suppressor of fused
Protein phosphatase 4 promotes Hedgehog signaling through dephosphorylation of Suppressor of fused. Hengqing Liao, et al. Cell Death Dis. 2020 Aug;11(8):686. PMC7442787, F7

a Without Hh signal, PKA and GSK3β phosphorylate and stabilize Sufu, thereby repressing the pathway activation. b With Hh signal, Ppp4 dephosphorylates Sufu, thereby degrading Sufu and activating Gli activators. c Inhibition of Ppp4r2 prevents the degradation of Sufu.

Automatic matches of the figure's words to Homo sapiens gene names (unchecked): PPP4R2, SUFU, PTCH1, MB
Automatic matches of the figure's words to Mus musculus gene names (unchecked): Ppp4r2, Sufu, Ptch1, Gli1, Mb
